Organism: Homo sapiens

Complexes listed under this subunit:
1. Gyl1p/Gyp5p complex: RABGAP1L, TBC1D4, EVI5, TBC1D1, EVI5L, [this subunit] [Compleat; PMID 15331637]

Subunit: RABGAP1